GC (group-specific component (vitamin D binding protein))
Signalling relations curated in SPIKE. Organism: Homo sapiens.

Interacts with: SERF2 (IP) [PMID 16713569]; RIF1 (Y2H) [PMID 17145710]; CDC73 (IP) [PMID 16169070]; LRIF1 (Y2H) [PMID 16169070]; ACTA1 [PMID 7703225]; LRP2 (IP) [PMID 16713569]; HYPK (Y2H) [PMID 16169070]